# conserved hypothetical protein (PA2777); also called yfdC

Organism: Pseudomonas aeruginosa PAO1
Location: Cytoplasmic Membrane
General function: transport
Specific function: transporter activity